MNXR137792: 3-deoxy-D-manno-octulosonic acid transferase

Reaction: CMP (MNXM1103302) + Pseudomonas aeruginosa KDO2-lipidA (MNXM21385) = Pseudomonas aeruginosa KDO-lipidA (MNXM12797) + CMP-3-deoxy-beta-D-manno-octulosonate (MNXM1364525)
Not balanced or not checked.

The same reaction in each source database:
- ModelSEED rxn13879 (3-deoxy-D-manno-octulosonic acid transferase; PA_MOAT2): CMP-KDO + Pseudomonas aeruginosa KDO-lipidA = CMP + H+ + Pseudomonas aeruginosa KDO2-lipidA
